Pathway figure: Autophagy: A Key Player in Pancreatic Cancer Progression and a Potential Drug Target
Paper: Autophagy: A Key Player in Pancreatic Cancer Progression and a Potential Drug Target. Josef Gillson, et al. Cancers (Basel). 2022 Jul;14(14):3528. PMC9315706, F1
Possible Homo sapiens genes, matched automatically to the figure's text: BNIP3, ULK1, BCL2, ATG101, UVRAG, AMBRA1, ATG7, ATG3, ATG12
Possible Mus musculus genes, matched automatically to the figure's text: Bnip3, Ulk1, Bcl2, Atg101, Uvrag, Ambra1, Rab9, Atg7, Rab7, Atg3, Atg12, Os

Caption: Stress-Induced Autophagy Pathway and Machinery. Tumor microenvironmental stress stimulates autophagy via AMPK activation which induces autophagic initiation. The ULK1 complex and PI3KC3-C1 facilitate phagophore formation which matures and elongates into an autophagosome by structural proteins LC3-II and the ATG5-ATG12-ATG16 complex. The autophagosome forms around the target protein/organelle and fuses with a lysosome mediated by the PI3KC3-C2. The cargo is degraded into various biomolecules and released into the cytoplasm. Black arrows indicate binding to or moving to, green arrows indicate activation, green dashed arrows indicate attraction, red arrows indicate inhibition. Created with BioRender.com (accessed on 24 February 2022).
